RNF11: innate immunity interactions
Curated in InnateDB. Organism: Homo sapiens.

SMURF2 interacts with RNF11 (physical association). two hybrid, PMID 15231748; affinity chromatography technology, PMID 20676133